Reaction: chlorophyllide b2 + 2 H(+) + phytyl diphosphate = chlorophyll b2 + diphosphate
Mass and charge balanced.
Compounds:
- chlorophyllide b2 (MNXM1136031; metacycM:CPD-22992), C35H28MgN4O6, charge -2, SMILES C=CC1=C(C=O)C2=CC3=C(C=C)C(C)=C4C=C5[C@@H](C)[C@H](CCC(=O)[O-])C6=N5~[Mg]5(N43)N3C(=CC1=N2~5)C(C)=C1C(=O)[C-](C(=O)OC)C6=C13
- H(+) (MNXM1; mnx:PROTON), H, charge 1, SMILES [H+]
- phytyl diphosphate (MNXM741281; chebi:75434), C20H39O7P2, charge -3, SMILES C/C(=C\COP(=O)([O-])OP(=O)([O-])[O-])CCC[C@H](C)CCC[C@H](C)CCCC(C)C
- chlorophyll b2 (MNXM1136034; metacycM:CPD-22996), C55H68MgN4O6, charge 0, SMILES C=CC1=C(C=O)C2=CC3=C(C=C)C(C)=C4C=C5[C@@H](C)[C@H](CCC(=O)OC/C=C(\C)CCC[C@H](C)CCC[C@H](C)CCCC(C)C)C6=N5~[Mg]5(N43)N3C(=CC1=N2~5)C(C)=C1C(=O)[C@H](C(=O)OC)C6=C13
- diphosphate (MNXM11; chebi:33019), HO7P2, charge -3, SMILES [H]OP(=O)([O-])OP(=O)([O-])[O-]

The same reaction in each source database:
- MetaCyc: chlorophyllide b2 + phytyl diphosphate + 2 H+ => chlorophyll b2 + diphosphate

Names: chlorophyll synthase
EC numbers: 2.5.1.62 (chlorophyll synthase)
Source identifiers: MetaCyc RXN-21291
MetaNetX MNXR193017
